Arl6ip6 (MGI:MGI:1929507)
Organism: Mus musculus
Type: Gene Ontology causal activity model

Annotated activities:
- Arl6ip6 has no recorded biological process [no data found: GO_REF:0000015]
- Arl6ip6 has protein binding; input Arl6 [physical interaction: PMID 10508919]